Swainston2016 - Reconstruction of human metabolic network (Recon 2.2) (BioModels MODEL1603150001): Chondroitin sulfate degradation
Organism: Homo sapiens
44 reactions and 10 genes.

reaction | equation | compartment | EC | gene rule | PMID
chondroitin sulfate A proteoglycan protease, lysosome (endosome) | H2O + chondroitin sulfate A (GalNAc4S-GlcA) proteoglycan -> protein-linked serine residue (glycosaminoglycan attachment site) + chondroitin sulfate A (GalNAc4S-GlcA), free chain | lysosome | - | - | 8993162
beta-N-acetylhexosaminidase A, lysosomal | 2 H2O + chondroitin sulfate A (GalNAc4S-GlcA), free chain -> H+ + N-acetyl-D-galactosamine + sulfate + chondroitin sulfate A (GalNAc4S-GlcA), degradation product 2 | lysosome | - | (HEXA and HEXB) or HEXA | 10336991, 11707436, 12706724, 8993162
beta-glucuronidase, lysosomal | H2O + chondroitin sulfate A (GalNAc4S-GlcA), degradation product 2 -> D-glucuronate + chondroitin sulfate A (GalNAc4S-GlcA), degradation product 3 | lysosome | 3.2.1.31 | GUSB | 3468507, 3924735, 3987656
N-acetylgalactosamine-4-sulfatase, lysosomal | H2O + chondroitin sulfate A (GalNAc4S-GlcA), degradation product 3 <-> H+ + sulfate + chondroitin sulfate A (GalNAc4S-GlcA), degradation product 4 | lysosome | 3.1.6.12 | ARSB | 1968043, 2303452
beta-N-acetylhexosaminidase, lysosomal | H2O + chondroitin sulfate A (GalNAc4S-GlcA), degradation product 4 -> N-acetyl-D-galactosamine + chondroitin sulfate A (GalNAc4S-GlcA), degradation product 5 | lysosome | 3.2.1.52 | (HEXA and HEXB) or HEXA or HEXB | 10336991, 11707436, 12706724, 8993162
degradation of proteoglycan linkage region, lysosomal | 4 H2O + chondroitin sulfate A (GalNAc4S-GlcA), degradation product 5 -> H+ + sulfate + 2 D-galactose + D-glucuronate + aldehydo-D-xylose | lysosome | - | - | 8993162
N-acetylgalactosamine-4-sulfatase, lysosomal | H2O + chondroitin sulfate A (GalNAc4S-GlcA), free chain <-> H+ + sulfate + chondroitin sulfate A (GalNAc4S-GlcA), degradation product 1 | lysosome | 3.1.6.12 | ARSB | 1968043, 2303452
beta-N-acetylhexosaminidase, lysosomal | H2O + chondroitin sulfate A (GalNAc4S-GlcA), degradation product 1 -> N-acetyl-D-galactosamine + chondroitin sulfate A (GalNAc4S-GlcA), degradation product 2 | lysosome | 3.2.1.52 | (HEXA and HEXB) or HEXA or HEXB | 10336991, 11707436, 12706724, 8993162
N-acetylgalactosamine-4-sulfatase, lysosomal | H2O + chondroitin sulfate B / dermatan sulfate (IdoA2S-GalNAc4S), free chain <-> H+ + sulfate + chondroitin sulfate B / dermatan sulfate (IdoA2S-GalNAc4S), degradation product 1 | lysosome | 3.1.6.12 | ARSB | 1968043, 2303452
beta-N-acetylhexosaminidase, lysosomal | H2O + chondroitin sulfate B / dermatan sulfate (IdoA2S-GalNAc4S), degradation product 1 -> N-acetyl-D-galactosamine + chondroitin sulfate B / dermatan sulfate (IdoA2S-GalNAc4S), degradation product 2 | lysosome | 3.2.1.52 | (HEXA and HEXB) or HEXA or HEXB | 10336991, 11707436, 12706724, 8993162
iduronate-2-sulfatase, lysosomal | H2O + chondroitin sulfate B / dermatan sulfate (IdoA2S-GalNAc4S), degradation product 2 -> H+ + sulfate + chondroitin sulfate B / dermatan sulfate (IdoA2S-GalNAc4S), degradation product 3 | lysosome | 3.1.6.13 | IDS | 2122463, 8244397, 8530090, 8993162
alpha-L-iduronidase, lysosomal | H2O + chondroitin sulfate B / dermatan sulfate (IdoA2S-GalNAc4S), degradation product 3 -> chondroitin sulfate A (GalNAc4S-GlcA), degradation product 3 + aldehydo-L-iduronate | lysosome | 3.2.1.76 | IDUA | 1946389, 2470345
N-acetylgalactosamine-4-sulfatase, lysosomal | H2O + chondroitin sulfate E (GalNAc4,6diS-GlcA), free chain <-> H+ + sulfate + chondroitin sulfate E (GalNAc4,6diS-GlcA), degradation product 1 | lysosome | 3.1.6.12 | ARSB | 1968043, 2303452
N-acetylgalactosamine-6-sulfatase, lysosomal | H2O + chondroitin sulfate E (GalNAc4,6diS-GlcA), degradation product 1 <-> H+ + sulfate + chondroitin sulfate E (GalNAc4,6diS-GlcA), degradation product 2 | lysosome | 3.1.6.4 | GALNS and GLB1 and NEU1 and CTSA | 11550799, 1755850, 1794986, 1953646, 2111707, 3143362, 39554, 7213753, 7575473, 8985184, 9020182, 9054950
beta-N-acetylhexosaminidase, lysosomal | H2O + chondroitin sulfate E (GalNAc4,6diS-GlcA), degradation product 2 -> N-acetyl-D-galactosamine + chondroitin sulfate E (GalNAc4,6diS-GlcA), degradation product 3 | lysosome | 3.2.1.52 | (HEXA and HEXB) or HEXA or HEXB | 10336991, 11707436, 12706724, 8993162
beta-glucuronidase, lysosomal | H2O + chondroitin sulfate E (GalNAc4,6diS-GlcA), degradation product 3 -> D-glucuronate + chondroitin sulfate E (GalNAc4,6diS-GlcA), degradation product 4 | lysosome | 3.2.1.31 | GUSB | 3468507, 3924735, 3987656
beta-N-acetylhexosaminidase A, lysosomal | 3 H2O + chondroitin sulfate E (GalNAc4,6diS-GlcA), degradation product 4 -> 2 H+ + N-acetyl-D-galactosamine + 2 sulfate + chondroitin sulfate E (GalNAc4,6diS-GlcA), degradation product 7 | lysosome | - | (HEXA and HEXB) or HEXA | 10336991, 11707436, 12706724, 8993162
degradation of proteoglycan linkage region, lysosomal | 5 H2O + chondroitin sulfate E (GalNAc4,6diS-GlcA), degradation product 7 -> 2 H+ + 2 sulfate + 2 D-galactose + D-glucuronate + aldehydo-D-xylose | lysosome | - | - | 8993162
N-acetylgalactosamine-4-sulfatase, lysosomal | H2O + chondroitin sulfate E (GalNAc4,6diS-GlcA), degradation product 4 <-> H+ + sulfate + chondroitin sulfate E (GalNAc4,6diS-GlcA), degradation product 5 | lysosome | 3.1.6.12 | ARSB | 1968043, 2303452
N-acetylgalactosamine-6-sulfatase, lysosomal | H2O + chondroitin sulfate E (GalNAc4,6diS-GlcA), degradation product 5 <-> H+ + sulfate + chondroitin sulfate E (GalNAc4,6diS-GlcA), degradation product 6 | lysosome | 3.1.6.4 | GALNS and GLB1 and NEU1 and CTSA | 11550799, 1755850, 1794986, 1953646, 2111707, 3143362, 39554, 7213753, 7575473, 8985184, 9020182, 9054950
beta-N-acetylhexosaminidase, lysosomal | H2O + chondroitin sulfate E (GalNAc4,6diS-GlcA), degradation product 6 -> N-acetyl-D-galactosamine + chondroitin sulfate E (GalNAc4,6diS-GlcA), degradation product 7 | lysosome | 3.2.1.52 | (HEXA and HEXB) or HEXA or HEXB | 10336991, 11707436, 12706724, 8993162
N-acetylgalactosamine-6-sulfatase, lysosomal | H2O + chondroitin sulfate C (GalNAc6S-GlcA), free chain <-> H+ + sulfate + chondroitin sulfate C (GalNAc6S-GlcA), degradation product 1 | lysosome | 3.1.6.4 | GALNS and GLB1 and NEU1 and CTSA | 11550799, 1755850, 1794986, 1953646, 2111707, 3143362, 39554, 7213753, 7575473, 8985184, 9020182, 9054950
beta-N-acetylhexosaminidase, lysosomal | H2O + chondroitin sulfate C (GalNAc6S-GlcA), degradation product 1 -> N-acetyl-D-galactosamine + chondroitin sulfate C (GalNAc6S-GlcA), degradation product 2 | lysosome | 3.2.1.52 | (HEXA and HEXB) or HEXA or HEXB | 10336991, 11707436, 12706724, 8993162
beta-glucuronidase, lysosomal | H2O + chondroitin sulfate C (GalNAc6S-GlcA), degradation product 2 -> D-glucuronate + chondroitin sulfate C (GalNAc6S-GlcA), degradation product 3 | lysosome | 3.2.1.31 | GUSB | 3468507, 3924735, 3987656
beta-N-acetylhexosaminidase A, lysosomal | 2 H2O + chondroitin sulfate C (GalNAc6S-GlcA), degradation product 3 -> H+ + N-acetyl-D-galactosamine + sulfate + chondroitin sulfate C (GalNAc6S-GlcA), degradation product 5 | lysosome | - | (HEXA and HEXB) or HEXA | 10336991, 11707436, 12706724, 8993162
degradation of proteoglycan linkage region, lysosomal | 4 H2O + chondroitin sulfate C (GalNAc6S-GlcA), degradation product 5 -> H+ + sulfate + 2 D-galactose + D-glucuronate + aldehydo-D-xylose | lysosome | - | - | 8993162
N-acetylgalactosamine-6-sulfatase, lysosomal | H2O + chondroitin sulfate C (GalNAc6S-GlcA), degradation product 3 <-> H+ + sulfate + chondroitin sulfate C (GalNAc6S-GlcA), degradation product 4 | lysosome | 3.1.6.4 | GALNS and GLB1 and NEU1 and CTSA | 11550799, 1755850, 1794986, 1953646, 2111707, 3143362, 39554, 7213753, 7575473, 8985184, 9020182, 9054950
beta-N-acetylhexosaminidase, lysosomal | H2O + chondroitin sulfate C (GalNAc6S-GlcA), degradation product 4 -> N-acetyl-D-galactosamine + chondroitin sulfate C (GalNAc6S-GlcA), degradation product 5 | lysosome | 3.2.1.52 | (HEXA and HEXB) or HEXA or HEXB | 10336991, 11707436, 12706724, 8993162
N-acetylgalactosamine-6-sulfatase, lysosomal | H2O + chondroitin sulfate D (GlcNAc6S-GlcA2S), free chain <-> H+ + sulfate + chondroitin sulfate D (GlcNAc6S-GlcA2S), degradation product 1 | lysosome | 3.1.6.4 | GALNS and GLB1 and NEU1 and CTSA | 11550799, 1755850, 1794986, 1953646, 2111707, 3143362, 39554, 7213753, 7575473, 8985184, 9020182, 9054950
beta-N-acetylhexosaminidase, lysosomal | H2O + chondroitin sulfate D (GlcNAc6S-GlcA2S), degradation product 1 -> N-acetyl-D-galactosamine + chondroitin sulfate D (GlcNAc6S-GlcA2S), degradation product 2 | lysosome | 3.2.1.52 | (HEXA and HEXB) or HEXA or HEXB | 10336991, 11707436, 12706724, 8993162
glucuronate-2-sulfatase, lysosomal | H2O + chondroitin sulfate D (GlcNAc6S-GlcA2S), degradation product 2 -> H+ + sulfate + chondroitin sulfate D (GlcNAc6S-GlcA2S), degradation product 3 | lysosome | 3.1.6.18 | - | 2497731, 4019466, 8993162
beta-glucuronidase, lysosomal | H2O + chondroitin sulfate D (GlcNAc6S-GlcA2S), degradation product 3 -> D-glucuronate + chondroitin sulfate D (GlcNAc6S-GlcA2S), degradation product 4 | lysosome | 3.2.1.31 | GUSB | 3468507, 3924735, 3987656
beta-N-acetylhexosaminidase A, lysosomal | 2 H2O + chondroitin sulfate D (GlcNAc6S-GlcA2S), degradation product 4 -> H+ + N-acetyl-D-galactosamine + sulfate + chondroitin sulfate D (GlcNAc6S-GlcA2S), degradation product 6 | lysosome | - | (HEXA and HEXB) or HEXA | 10336991, 11707436, 12706724, 8993162
glucuronate-2-sulfatase, lysosomal | H2O + chondroitin sulfate D (GlcNAc6S-GlcA2S), degradation product 6 -> H+ + sulfate + chondroitin sulfate C (GalNAc6S-GlcA), degradation product 5 | lysosome | 3.1.6.18 | - | 2497731, 4019466, 8993162
N-acetylgalactosamine-6-sulfatase, lysosomal | H2O + chondroitin sulfate D (GlcNAc6S-GlcA2S), degradation product 4 <-> H+ + sulfate + chondroitin sulfate D (GlcNAc6S-GlcA2S), degradation product 5 | lysosome | 3.1.6.4 | GALNS and GLB1 and NEU1 and CTSA | 11550799, 1755850, 1794986, 1953646, 2111707, 3143362, 39554, 7213753, 7575473, 8985184, 9020182, 9054950
beta-N-acetylhexosaminidase, lysosomal | H2O + chondroitin sulfate D (GlcNAc6S-GlcA2S), degradation product 5 -> N-acetyl-D-galactosamine + chondroitin sulfate D (GlcNAc6S-GlcA2S), degradation product 6 | lysosome | 3.2.1.52 | (HEXA and HEXB) or HEXA or HEXB | 10336991, 11707436, 12706724, 8993162
chondroitin sulfate B proteoglycan protease, lysosome (endosome) | H2O + chondroitin sulfate B / dermatan sulfate (IdoA2S-GalNAc4S) proteoglycan -> protein-linked serine residue (glycosaminoglycan attachment site) + chondroitin sulfate B / dermatan sulfate (IdoA2S-GalNAc4S), free chain | lysosome | - | - | 8993162
beta-N-acetylhexosaminidase A, lysosomal | 2 H2O + chondroitin sulfate B / dermatan sulfate (IdoA2S-GalNAc4S), free chain -> H+ + N-acetyl-D-galactosamine + sulfate + chondroitin sulfate B / dermatan sulfate (IdoA2S-GalNAc4S), degradation product 2 | lysosome | - | (HEXA and HEXB) or HEXA | 10336991, 11707436, 12706724, 8993162
chondroitin sulfate C proteoglycan protease, lysosome (endosome) | H2O + chondroitin sulfate C (GalNAc6S-GlcA) proteoglycan -> protein-linked serine residue (glycosaminoglycan attachment site) + chondroitin sulfate C (GalNAc6S-GlcA), free chain | lysosome | - | - | 8993162
beta-N-acetylhexosaminidase A, lysosomal | 2 H2O + chondroitin sulfate C (GalNAc6S-GlcA), free chain -> H+ + N-acetyl-D-galactosamine + sulfate + chondroitin sulfate C (GalNAc6S-GlcA), degradation product 2 | lysosome | - | (HEXA and HEXB) or HEXA | 10336991, 11707436, 12706724, 8993162
chondroitin sulfate D proteoglycan protease, lysosome (endosome) | H2O + chondroitin sulfate D (GlcNAc6S-GlcA2S) proteoglycan -> protein-linked serine residue (glycosaminoglycan attachment site) + chondroitin sulfate D (GlcNAc6S-GlcA2S), free chain | lysosome | - | - | 8993162
beta-N-acetylhexosaminidase A, lysosomal | 2 H2O + chondroitin sulfate D (GlcNAc6S-GlcA2S), free chain -> H+ + N-acetyl-D-galactosamine + sulfate + chondroitin sulfate D (GlcNAc6S-GlcA2S), degradation product 2 | lysosome | - | (HEXA and HEXB) or HEXA | 10336991, 11707436, 12706724, 8993162
chondroitin sulfate E proteoglycan protease, lysosome (endosome) | H2O + chondroitin sulfate E (GalNAc4,6diS-GlcA) proteoglycan -> protein-linked serine residue (glycosaminoglycan attachment site) + chondroitin sulfate E (GalNAc4,6diS-GlcA), free chain | lysosome | - | - | 8993162
beta-N-acetylhexosaminidase A, lysosomal | 3 H2O + chondroitin sulfate E (GalNAc4,6diS-GlcA), free chain -> 2 H+ + N-acetyl-D-galactosamine + 2 sulfate + chondroitin sulfate E (GalNAc4,6diS-GlcA), degradation product 3 | lysosome | - | (HEXA and HEXB) or HEXA | 10336991, 11707436, 12706724, 8993162